Regulated operon: padR
Species: Bacillus subtilis 168
Database: DBTBS 4.1

Genes
Genes Synonyms Direction Genome position Function COG ID
padR yfiO - 909198..909746 COG1695K

Operon evidence: Northern blotting; upstream and downstream genes are on the opposite strand
Reference: BSORF

Promoters

No Data

Terminator

Terminator sequence Absolute position Position from stop codon Free energy [kcal/mol] Downstream of
AAAAACATCTGCCTAAACGGCAGATGTTTTTTAGGCTCGGA
     >>>>>>>>     <<<<<<<<
909130..909150
48..68
-15.2
padR
